Curated chemical-gene interactions, Comparative Toxicogenomics Database
Organism: Mus musculus

Interactions in context:
- AKR7A5 protein results in decreased susceptibility to the compound (PMID 24590062)

Compound: 2-nonenal (MeSH C013166)
